# GBA2, glucosidase, beta (bile acid) 2 (Macaca mulatta)

Lipid-related gene in the LIPID MAPS Proteome Database (LMP014131). Gene ID 696062.

Alternate names: glucosidase, beta (bile acid) 2;
Map Location: chromosome:15